A KEGG ortholog group

[Functional classification]
KEGG Orthology (KO) > Brite Hierarchies > Protein families: signaling and cellular processes > Cytoskeleton proteins
Cytoskeleton proteins > Eukaryotic cytoskeleton proteins > Actin filaments / Microfilaments > Actin-binding proteins > Others

This ortholog is actin maturation protease.
KEGG ortholog K26539
Symbol: ACTMAP
EC: 3.4.11.-

[Genes in model organisms]
Homo sapiens (human): ACTMAP
Mus musculus (house mouse): Actmap
Drosophila melanogaster (fruit fly): CG33108
Rattus norvegicus (rat): Actmap
Danio rerio (zebrafish): actmap

[Cross-references]
GO: 0070005

[References]
Haahr P et al. Actin maturation requires the ACTMAP/C19orf54 protease. Science 377:1533-1537 (2022) doi:10.1126/science.abq5082
